L-proline degradation into L-glutamate in Staphylococcus aureus (strain COL)

Class: Amino-acid degradation

Sub-pathway: L-glutamate from L-proline
Step 2 of 2: 1-pyrroline-5-carboxylate dehydrogenase, gene rocA (SACOL2569), UniProt Q5HCZ6, EC 1.2.1.88
  L-glutamate 5-semialdehyde + NAD(+) + H2O = L-glutamate + NADH + 2 H(+) [RHEA:30235]
  Function: Oxidizes L-glutamate 5-semialdehyde (the open-chain tautomer of 1-pyrroline-5-carboxylate/P5C) to L-glutamate in the second step of proline degradation.
  Evidence for the pathway: by sequence model
